Curated chemical-gene interactions, Comparative Toxicogenomics Database
Organism: Homo sapiens

Interactions in context:
- the compound inhibits the reaction [IL1B protein results in increased expression of PTGS2 protein] (PMID 19934399)
- the compound binds to and results in increased activity of PPARA protein (PMID 19934399)
- the compound binds to and results in increased activity of PPARG protein (PMID 19934399)
- the compound binds to and results in decreased activity of PTGES2 protein (PMID 19934399)
- the compound inhibits the reaction [[Lipopolysaccharides results in increased activity of PTGES2 protein] which results in increased chemical synthesis of Dinoprostone] (PMID 19934399)
- the compound inhibits the reaction [[Lipopolysaccharides results in increased activity of PTGS2 protein] which results in increased chemical synthesis of Thromboxane B2] (PMID 19934399)

Compound: 2-(4-chloro-6-(2,3-dimethylphenylamino)pyrimidin-2-ylthio)octanoic acid (MeSH C548544)
